Organism: Homo sapiens
Source: DisGeNet, disease

Members (21):
- AGTR1, ARG2, CDKN2A, DTX1, DTX4, HES1, HEY1, HEY2, HSPA1A, HSPA1B, JAG1, JAG2, KRAS, MSLN, NDRG1, NFE2L2, NOTCH1, NOTCH3, NOTCH4, STK11, VEGFA

Category: Carcinoma, Pancreatic Ductal